Organisms with evidence: Pseudoselenomonas ruminantium, Escherichia coli str. K-12 substr. MG1655, Aliivibrio salmonicida LFI1238, Streptomyces coelicolor A3(2), Streptomyces pilosus, Pseudomonas aeruginosa, Pseudomonas putida, Homo sapiens
Source: MetaCyc

Reactions in order:
1. L-lysine + H+ => cadaverine + CO2 (EC 4.1.1.18)
   enzyme: L-lysine decarboxylase, gene not recorded; cofactors: pyridoxal 5'-phosphate; activated by Fe2+
   enzyme: L-lysine decarboxylase [Selenomonas ruminantium], encoded by ldc (O50657); inhibited by DL -α-difluoromethyllysine (competitive), difluoromethylornithine (competitive)
   enzyme: lysine decarboxylase [Escherichia coli], encoded by ldcC (b0186); cofactors: pyridoxal 5'-phosphate; inhibited by pppGpp, ppGpp, putrescine, spermidine; located in cytosol
   enzyme: L-lysine decarboxylase [Aliivibrio salmonicida], encoded by bibA (B6EP92)
   enzyme: L-lysine decarboxylase, gene not recorded
   enzyme: L-lysine decarboxylase [Streptomyces coelicolor], encoded by desA (Q9L072); cofactors: pyridoxal 5'-phosphate
   enzyme: L-lysine decarboxylase, gene not recorded; cofactors: pyridoxal 5'-phosphate
   enzyme: lysine decarboxylase [Escherichia coli], encoded by cadA (b4131); cofactors: pyridoxal 5'-phosphate; inhibited by ppGpp, 6-aminohexanoate (competitive); located in cytosol
   enzyme: lysine decarboxylase [Streptomyces pilosus], encoded by desA
2. cadaverine + 2-oxoglutarate <=> 5-aminopentanal + L-glutamate (EC 2.6.1.82)
   enzyme: cadaverine aminotransferase [Escherichia coli], encoded by patA (b3073); cofactors: pyridoxal 5'-phosphate; located in cytosol
3. 5-aminopentanal + NAD+ + H2O => 5-aminopentanoate + NADH + 2 H+ (EC 1.2.1.19)
   enzyme: 5-aminopentanal dehydrogenase [Escherichia coli], encoded by patD (b1444); located in cytosol
4. 5-aminopentanoate + 2-oxoglutarate <=> L-glutamate + glutarate semialdehyde (EC 2.6.1.48)
   enzyme: 5-aminovalerate transaminase, gene not recorded
   enzyme: 5-aminovalerate aminotransferase [Pseudomonas aeruginosa], encoded by davT (PA0266); cofactors: pyridoxal 5'-phosphate
   enzyme: 5-aminovalerate transaminase [Escherichia coli], encoded by gabT (b2662); cofactors: pyridoxal 5'-phosphate; located in cytosol
   enzyme: 5-aminovalerate aminotransferase [Escherichia coli], encoded by puuE (b1302); cofactors: pyridoxal 5'-phosphate; located in cytosol
   enzyme: 5-aminovalerate transaminase [Pseudomonas putida], encoded by davT
5. glutarate semialdehyde + NADP+ + H2O => glutarate + NADPH + 2 H+ (EC 1.2.1.20)
   enzyme: glutarate semialdehyde dehydrogenase, gene not recorded
   enzyme: glutarate-semialdehyde dehydrogenase [Escherichia coli], encoded by gabD (b2661), sad (b1525); located in cytosol
   enzyme: glutarate semialdehyde dehydrogenase [Pseudomonas aeruginosa], encoded by davD (PA0265)
   enzyme: glutarate-semialdehyde dehydrogenase [Pseudomonas putida], encoded by davD
6. succinyl-CoA + glutarate <=> succinate + glutaryl-CoA (EC 2.8.3.13)
   enzyme: succinyl-CoA-glutarate CoA-transferase [Homo sapiens], encoded by SUGCT (Q9HAC7); located in mitochondrial lumen

Genes (14): ldc, ldcC, bibA, desA, cadA, patA, patD, davT, gabT, puuE, gabD, sad, davD, SUGCT

Pathway name: L-lysine degradation X

Identifier: PWY-6328
Pathway class: L-lysine Degradation
Part of: superpathway of L-lysine degradation
Expected taxonomic range: Pseudomonadota
